Organism: Homo sapiens

Regulation collected from pathway and interaction resources:
CHAT+SLC10A4 complex acts on [this gene product] [CellChatDB, CellPhoneDB; PMID 25176177, 33674322]
CHAT+SLC18A3 complex acts on [this gene product] [CellChatDB, CellPhoneDB; PMID 25176177, 33674322]
CHAT+SLC5A7 complex acts on [this gene product] [CellChatDB, CellPhoneDB; PMID 25176177, 33674322]
ARF1 (ADP-ribosylation factor 1) acts on [this gene product] [CellTalkDB, EMBRACE, Fantom5, HPRD, Ramilowski2015, connectomeDB2020, iTALK; PMID 12799371]
CSNK1A1 (Casein kinase I isoform alpha) acts on [this gene product] [HPRD, PhosphoPoint; PMID 10777483]
GRK6 (G protein-coupled receptor kinase 6) acts on [this gene product] [HPRD, PhosphoPoint; PMID 11856737]
GZMB (Granzyme B) acts on [this gene product] [CellTalkDB, Fantom5, HPRD, Ramilowski2015, connectomeDB2020, iTALK; PMID 11665980]
Signalling regulators without a cited paper, each acts on [this gene product]: ANKRD13C-DT, CELA3B, HSPG2 [Fantom5, STRING, iTALK]; CHAT [CellPhoneDB]
Signalling regulators without a cited paper, each activates [this gene product]: CHAT [HPMR, Wang]
FOXP3 (Forkhead box protein P3) regulates transcription of [this gene product] [HTRIdb; PMID 20554955]
187 acts on [this gene product] [Guide2Pharma; PMID 12235229, 7651370, 9224827]
Small molecules without a cited paper, each acts on [this gene product]: 5743 [CancerDrugsDB]
Binding partners, no direction known: GPRASP1 [HPRD, InnateDB; PMID 15452121]; PPP1R9B [HPRD, SPIKE; PMID 17464283]

Intercellular roles and location: cell surface, cell surface ligand, extracellular, intracellular, plasma membrane, plasma membrane transmembrane, receptor, transmembrane
SIGNOR pathways: GPCR_HCC

Target: CHRM3
Identifier: P20309
Protein name: Muscarinic acetylcholine receptor M3